Pathway figure: Model predictions of the central metabolism inferred from the B42 genome sequence
Paper: Genomic Reconstruction of an Uncultured Hydrothermal Vent Gammaproteobacterial Methanotroph (Family Methylothermaceae) Indicates Multiple Adaptations to Oxygen Limitation. Connor T. Skennerton, et al. Front Microbiol. 2015;6:1425. PMC4688376, F4

Caption: Model predictions of the central metabolism inferred from the B42 genome sequence. Important energy generating reactions are shown expanded on the lower left corner. Carbon derived from methane is either completely oxidized to CO2 (dashed line) or is assimilated through the RuMP pathway into the glycolysis and TCA cycle. A proposed cellular ultrastructure is shown in the top right. The genome also encodes genes to the construction of pili, flagella and for the accumulation of polyphosphate and glycogen granules. Abbreviations: G6P, glucose 6-phosphate; G1,5LP, 6-phospho D-glucono-1,5-lactone; 6GP, gluconate 6-phosphate; Ru5P, ribulose 5-phosphate; Ri5P, ribose 5-phosphate; X5P, xylulose 5-phosphate; GAP, glyceraldehyde 3-phosphate; S7P, sedoheptulose 7-phosphate; F6P, fructofuranose 6-phosphate; E4P, erythrose 4-phosphate; F1,6P, fructose 1,6-bisphosphate; 3PGA, 3-phospho-D-glycerate; 2PGA, 2-phospho-D-glycerate; PEP, phosphoenolpyruvate; CH2 = H4MPT, 5,10-methylene-tetrahydromethanopterin; CH2≡H4MPT, 5,10-methenyltetrahydromethanopterin; CHO-H4MPT, 5-formyl-tetrahydromethanopterin.
